Reaction: 3-hydroxy-5-methoxybiphenyl + a reduced flavin + O2 = noraucuparin + an oxidized flavin + H2O
Not balanced or not checked.

The same reaction in each source database:
- MetaCyc: 3-hydroxy-5-methoxybiphenyl + a reduced [NADPH-hemoprotein reductase] + dioxygen => noraucuparin + an oxidized [NADPH-hemoprotein reductase] + H2O

Names: 3-hydroxy-5-methoxybiphenyl monooxygenase
EC numbers: 1.14.14
Source identifiers: MetaCyc RXN-17182
MetaNetX MNXR120722
